# Glutamate decarboxylase 2 (Pancreatic islets and brain, 65kDa) (gene GAD2, UniProt Q5VZ30, HMDBP08994, locus 10p11.23); also called SubName: Glutamate decarboxylase 2 (Pancreatic islets and brain, 65kDa), isoform CRA_b

Organism: Homo sapiens
Type: enzyme
General function: Involved in carboxy-lyase activity
Domains: Pyridoxal_deC (PF00282)

## Associated metabolites
Pyridoxal 5'-phosphate

## Gene Ontology
Function: catalytic activity; pyridoxal phosphate binding; cofactor binding; binding; carboxy-lyase activity; carbon-carbon lyase activity; lyase activity
Process: metabolic process; oxoacid metabolic process; cellular metabolic process; organic acid metabolic process; carboxylic acid metabolic process

## References
PMID 15489334, PMID 11181995